MIBiG BGC0001424: myxochromide C

Organism: Myxococcus virescens (NCBI taxon 83456)
Biosynthetic class: NRPS, Type I (thioesterases mchC (Type I); release by macrolactonization); PKS, Iterative type I
Locus: KX622594.1
Annotation: completeness complete, quality questionable.

Compounds
- myxochromide C: C42H58N6O8, 774.4316 Da; SMILES C1(=O)N[C@@H](CC(C)C)C(N2CCC[C@H]2C(=O)N[C@@H](CCC(=O)N)C(=O)O[C@H](C)[C@H](N(C)C(=O)/C=C/C=C/C=C/C=C/C=C/C=C/C=C/C=C/C)C(=O)N[C@@H]1C)=O; structure evidence: NMR; Mass spectrometry; Chemical derivatisation

Genes, in cluster order
- AQM37577.1 (423 aa, - strand): glycosyl hydrolase
- AQM37578.1 (313 aa, + strand): multidrug ABC transporter ATP-binding protein. predicted role: transport
- AQM37579.1 (1200 aa, + strand): membrane protein
- AQM37580.1 (178 aa, - strand): uncharacterized protein
- AQM37581.1 (271 aa, - strand): AraC family transcriptional regulator
- mchA (AQM37582.1; 2150 aa, + strand): polyketide synthase. predicted role: biosynthetic; domain order PKS_KS(Hybrid-KS) - PKS_AT - PKS_DH - PKS_ER - PKS_KR - PKS_PP
- mchB (AQM37583.1; 3046 aa, + strand): nonribosomal peptide synthetase. predicted role: biosynthetic; domain order Condensation_LCL - AMP-binding - nMT - PCP - Condensation_LCL - AMP-binding - PCP - Epimerization - TIGR01720
- mchC (AQM37584.1; 3422 aa, + strand): nonribosomal peptide synthetase. predicted role: biosynthetic; domain order NRPS-COM_Nterm - Condensation_DCL - AMP-binding - PCP - Condensation_LCL - AMP-binding - PCP - Condensation_LCL - AMP-binding - PCP - Thioesterase
- mchD (AQM37585.1; 154 aa, + strand): membrane protein
- AQM37586.1 (506 aa, - strand): ATP-dependent RNA helicase RhlE. predicted role: other
- AQM37587.1 (702 aa, - strand): elongation factor G. predicted role: biosynthetic, additional
- AQM37588.1 (389 aa, - strand): cyclic nucleotide-binding protein
- AQM37589.1 (158 aa, - strand): peptidyl-prolyl cis-trans isomerase
- AQM37590.1 (400 aa, + strand): metallophosphatase

Assembly line
Module 1 on mchA (PKS modular): ketosynthase - acyltransferase - dehydratase - enoylreductase - ketoreductase - ACP. iterative
Module 2 on mchA (NRPS type1): condensation (LCL) - adenylation selecting threonine [Mass spectrometry; Structure-based inference; Sequence-based prediction] - methyltransferase
Module 3 on mchA (NRPS type1): condensation (LCL) - adenylation selecting alanine [Mass spectrometry; Structure-based inference; Sequence-based prediction] - epimerase
Module 4 on mchC (NRPS type1): condensation (DCL) - adenylation selecting leucine [Mass spectrometry; Structure-based inference; Sequence-based prediction]
Module 5 on mchC (NRPS type1): condensation (LCL) - adenylation selecting proline [Mass spectrometry; Structure-based inference; Sequence-based prediction]
Module 6 on mchC (NRPS type1): condensation (LCL) - adenylation selecting glutamine [Mass spectrometry; Structure-based inference; Sequence-based prediction]

References: PMID 28128551